MNXR200615: reaction in the MetaNetX namespace

Reaction: ADP-D-glycero-beta-D-manno-heptose (MNXM1107947) + alpha-Hep-(1->3)-alpha-Hep-(1->5)-tetra-acylated lipid A (H. pylori) (MNXM1560171) = alpha-D,D-Hep-(1->2)-alpha-L,D-Hep-(1->3)-alpha-L,D-Hep-(1->5)-tetra-acylated lipid A (H. pylori) (MNXM1560172) + H(+) (MNXM1) + ADP (MNXM40333)
Mass and charge balanced.
Compounds:
- ADP-D-glycero-beta-D-manno-heptose (MNXM1107947; chebi:59967), C17H25N5O16P2, charge -2, SMILES NC1=C2N=CN([C@@H]3O[C@H](COP(=O)([O-])OP(=O)([O-])O[C@@H]4O[C@H]([C@H](O)CO)[C@@H](O)[C@H](O)[C@@H]4O)[C@@H](O)[C@H]3O)C2=NC=N1
- alpha-Hep-(1->3)-alpha-Hep-(1->5)-tetra-acylated lipid A (H. pylori) (MNXM1560171; metacycM:CPD2DNV-15), C104H193N3O38P, charge -1, SMILES CCCCCCCCCCCCCCCCCC(=O)O[C@H](CCCCCCCCCCCCC)CC(=O)N[C@H]1[C@H](OC[C@H]2O[C@H](OP(=O)([O-])OCC[NH3+])[C@H](NC(=O)C[C@H](O)CCCCCCCCCCCCCCC)[C@@H](OC(=O)C[C@H](O)CCCCCCCCCCCCC)[C@@H]2O)O[C@H](CO[C@]2(C(=O)[O-])C[C@@H](O)[C@@H](O[C@H]3O[C@H]([C@@H](O)CO)[C@@H](O)[C@H](O[C@H]4O[C@H]([C@H](O)CO)[C@@H](O)[C@H](O)[C@@H]4O)[C@@H]3O)[C@@H]([C@H](O)CO)O2)[C@@H](O)[C@@H]1O
- alpha-D,D-Hep-(1->2)-alpha-L,D-Hep-(1->3)-alpha-L,D-Hep-(1->5)-tetra-acylated lipid A (H. pylori) (MNXM1560172; metacycM:CPD2DNV-16), C111H205N3O44P, charge -1, SMILES CCCCCCCCCCCCCCCCCC(=O)O[C@H](CCCCCCCCCCCCC)CC(=O)N[C@H]1[C@H](OC[C@H]2O[C@H](OP(=O)([O-])OCC[NH3+])[C@H](NC(=O)C[C@H](O)CCCCCCCCCCCCCCC)[C@@H](OC(=O)C[C@H](O)CCCCCCCCCCCCC)[C@@H]2O)O[C@H](CO[C@]2(C(=O)[O-])C[C@@H](O)[C@@H](O[C@H]3O[C@H]([C@@H](O)CO)[C@@H](O)[C@H](O[C@@H]4O[C@H]([C@H](O)CO)[C@@H](O)[C@H](O)[C@@H]4O[C@@H]4O[C@H]([C@H](O)CO)[C@@H](O)[C@H](O)[C@@H]4O)[C@@H]3O)[C@@H]([C@H](O)CO)O2)[C@@H](O)[C@@H]1O
- H(+) (MNXM1; mnx:PROTON), H, charge 1, SMILES [H+]
- ADP (MNXM40333; chebi:456216), C10H12N5O10P2, charge -3, SMILES NC1=NC=NC2=C1N=CN2[C@@H]1O[C@H](COP(=O)([O-])OP(=O)([O-])[O-])[C@@H](O)[C@H]1O
EC numbers: 2.4.99

The same reaction in each source database:
- MetaCyc RXN2DNV-15: alpha-Hep-(1->3)-alpha-Hep-(1->5)-tetra-acylated lipid A (H. pylori) + ADP-D-glycero-beta-D-manno-heptose => alpha-D,D-Hep-(1->2)-alpha-L,D-Hep-(1->3)-alpha-L,D-Hep-(1->5)-tetra-acylated lipid A (H. pylori) + ADP + H+
